Sulfatase oxidation in Mycobacterium tuberculosis (strain ATCC 25618 / H37Rv)

Class: Protein modification

Member: Formylglycine-generating enzyme, gene Rv0712, UniProt I6Y8I5, EC 1.8.3.7
  L-cysteinyl-[sulfatase] + 2 a thiol + O2 = an organic disulfide + 3-oxo-L-alanyl-[sulfatase] + hydrogen sulfide + H2O + H(+) [RHEA:51152]
  Cofactors: Cu cation
  Evidence for the pathway: experimental (PMID:18390551)
